In vivo Mapping of Notch Pathway Activity in Normal and Stress Hematopoiesis
In vivo Mapping of Notch Pathway Activity in Normal and Stress Hematopoiesis. Philmo Oh, et al. Cell Stem Cell. ;13(2):190-204. PMC3902172, F7

General overview of level of Notch1 receptor expression (blue gradient), Notch2 receptor expression (red gradient), Notch signaling pathway activation reported by Hes1GFP expression (green gradient) as well as known niches and Notch ligands involved in adult hematopoiesis. LT-HSC: Long Term Hematopoietic Stem Cell; MPP: Multi-Potential Progenitor; CMP: Common Myeloid Progenitor; GMP: Granulocyte/Monocyte Progenitor; Pre-MegE: Pre-Megakaryocyte/Erythrocyte Progenitor; MkP: Megakaryocyte Progenitor; CFU-E: Colony Forming Unit Erythrocyte; ProE: Pro-Erythroblast; LMPP: Lymphocyte-Primed Multi-Potential Progenitor; CLP: Common Lymphocyte Progenitor; ProB: Pro B-cell; FoB: Follicular B-cell; MzB: Marginal zone B-cell; ETP: Early Thymic Progenitor; DN: Double Negative (CD4−8−) T cell progenitor 3.

Possible Homo sapiens genes, matched automatically to the figure's text: NOTCH1, MSC, JAG1, NOTCH2, DLL4, HES1, DLL1
